A KEGG ortholog group

Functional classification:
* KEGG Orthology (KO) > Brite Hierarchies > Protein families: signaling and cellular processes > Prokaryotic defense system
* Prokaryotic defense system > CRISPR-Cas system > Type III CRISPR-Cas system > Subtype III-B factors

The ortholog described above: CRISPR-associated protein Cmr6
KEGG ortholog K19142
Symbol: cmr6

Genes in model organisms:
* Synechocystis sp. PCC 6803: sll7085

Cross-references:
* COG: COG1604

References:
* Hale CR et al. RNA-guided RNA cleavage by a CRISPR RNA-Cas protein complex. Cell 139:945-56 (2009) doi:10.1016/j.cell.2009.07.040
